MNXR206912: reaction in the MetaNetX namespace

Reaction: Sm (D18:1/20:0), Sphingomyelin [side 1] = Sm (D18:1/20:0), Sphingomyelin [side 2]
Mass and charge balanced. Transport between compartments.
Compounds:
- Sm (D18:1/20:0), Sphingomyelin (MNXM1560754; vmhM:sphmyln18120_hs), C43H88N2O6P, charge 1, SMILES CCCCCCCCCCCCCC=CC(O)C(COP(=O)(O)OCC[N+](C)(C)C)N=C(O)CCCCCCCCCCCCCCCCCCC

The same reaction in each source database:
- VMH SPHMYLN18120_hs_SECt: Sm (D18:1/20:0), Sphingomyelin [cytosol] => Sm (D18:1/20:0), Sphingomyelin [extracellular]
- VMH SPHMYLN18120_hs_t1: Sm (D18:1/20:0), Sphingomyelin [extracellular] => Sm (D18:1/20:0), Sphingomyelin [cytosol]
